Organism: Homo sapiens

Regulation collected from pathway and interaction resources:
- Binding partners, no direction known: [this gene product] [HINT, HPRD, InnateDB; PMID 15140887, 16354652, 16641493]

Intercellular roles and location: ecm, extracellular, intracellular, secreted, secreted receptor

Target: PGLYRP3
Identifier: Q96LB9
Protein name: Peptidoglycan recognition protein 3